Reaction: 2,3-Dihydro-2-S-glutathionyl-3-hydroxy bromobenzene (MNXM1104953) = H(+) (MNXM1) + Bromobenzene-2,3-oxide (MNXM4493) + glutathione (MNXM490899)
Mass and charge balanced.
Compounds:
- 2,3-Dihydro-2-S-glutathionyl-3-hydroxy bromobenzene (MNXM1104953; chebi:34228), C16H22BrN3O7S, charge 0, SMILES N[C@@H](CCC(=O)N[C@@H](CSC1C(Br)=CC=CC1O)C(=O)NCC(=O)O)C(=O)O
- H(+) (MNXM1; mnx:PROTON), H, charge 1, SMILES [H+]
- Bromobenzene-2,3-oxide (MNXM4493; chebi:34587), C6H5BrO, charge 0, SMILES BrC1=CC=CC2OC12
- glutathione (MNXM490899; chebi:57925), C10H16N3O6S, charge -1, SMILES [NH3+][C@@H](CCC(=O)N[C@@H](CS)C(=O)NCC(=O)[O-])C(=O)[O-]

The same reaction in each source database:
- KEGG: Bromobenzene-2,3-oxide + Glutathione <=> 2,3-Dihydro-2-S-glutathionyl-3-hydroxy bromobenzene
- ModelSEED: GSH + Bromobenzene-2,3-oxide = 2,3-Dihydro-2-S-glutathionyl-3-hydroxy bromobenzene
- VMH: h + Reduced glutathione + Bromobenzene-2,3-Oxide => 2,3-Dihydro-2-S-Glutathionyl-3-Hydroxy Bromobenzene

Names: 2,3-dihydro-2-S-glutathionyl-3-hydroxy bromobenzene glutathione-lyase (epoxide-forming); Bromobenzene-2,3-oxide:glutathione R-transferase; R07070; glutathione transferase
EC numbers: 2.5.1.18 (glutathione transferase)
Source identifiers: KEGG R07070, ModelSEED rxn04873, VMH HMR_7050
MetaNetX MNXR110778
